flavonol-3-O-glucoside glucosyltransferase
Rhea reaction RHEA:18893

Enzyme classification: EC 2.4.1.239, flavonol-3-O-glucoside glucosyltransferase
Equation: a flavonol 3-O-beta-D-glucoside + UDP-alpha-D-glucose = a flavonol 3-O-beta-D-glucosyl-(1->2)-beta-D-glucoside + UDP + H(+)
Left side:
- a flavonol 3-O-beta-D-glucoside [flavonol 3-O-β-D-glucoside]: CHEBI:16816; formula C21H11O8R9, charge 0; SMILES *c1c(*)c(*)c(-c2oc3c(*)c(*)c(*)c(*)c3c(=O)c2O[C@@H]2O[C@H](CO)[C@@H](O)[C@H](O)[C@H]2O)c(*)c1*
- UDP-alpha-D-glucose [UDP-α-D-glucose(2−)]: CHEBI:58885; formula C15H22N2O17P2, charge -2; SMILES O=c1ccn([C@@H]2O[C@H](COP(=O)([O-])OP(=O)([O-])O[C@H]3O[C@H](CO)[C@@H](O)[C@H](O)[C@H]3O)[C@@H](O)[C@H]2O)c(=O)[nH]1
Right side:
- a flavonol 3-O-beta-D-glucosyl-(1->2)-beta-D-glucoside [flavonol 3-O-β-D-glucosyl-(1→2)-β-D-glucoside]: CHEBI:52142; formula C27H21O13R9, charge 0; SMILES *c1c(*)c(*)c(-c2oc3c(*)c(*)c(*)c(*)c3c(=O)c2O[C@@H]2O[C@H](CO)[C@@H](O)[C@H](O)[C@H]2O[C@@H]2O[C@H](CO)[C@@H](O)[C@H](O)[C@H]2O)c(*)c1*
- UDP [UDP(3−)]: CHEBI:58223; formula C9H11N2O12P2, charge -3; SMILES O=c1ccn([C@@H]2O[C@H](COP(=O)([O-])OP(=O)([O-])[O-])[C@@H](O)[C@H]2O)c(=O)[nH]1
- H(+) [hydron]: CHEBI:15378; formula H, charge 1; SMILES [H+]
Reaction SMILES (left to right): *C1=C(*)C(*)=C(C2=C(O[C@@H]3O[C@H](CO)[C@@H](O)[C@H](O)[C@H]3O)C(=O)C3=C(O2)/C(*)=C(*)\C(*)=C/3*)C(*)=C1*.O=C1C=CN([C@@H]2O[C@H](COP(=O)([O-])OP(=O)([O-])O[C@H]3O[C@H](CO)[C@@H](O)[C@H](O)[C@H]3O)[C@@H](O)[C@H]2O)C(=O)N1>>*C1=C(*)C(*)=C(C2=C(O[C@@H]3O[C@H](CO)[C@@H](O)[C@H](O)[C@H]3O[C@@H]3O[C@H](CO)[C@@H](O)[C@H](O)[C@H]3O)C(=O)C3=C(O2)/C(*)=C(*)\C(*)=C/3*)C(*)=C1*.O=C1C=CN([C@@H]2O[C@H](COP(=O)([O-])OP(=O)([O-])[O-])[C@@H](O)[C@H]2O)C(=O)N1.[H+]
Status: approved, chemically balanced.
Gene Ontology function: GO:0033838 flavonol-3-O-glucoside glucosyltransferase activity
Cross-references: MetaCyc 2.4.1.239-RXN; KEGG R07339

Enzymes curated in Swiss-Prot (2 proteins, 1 organisms):
- Glycine max (Soybean) (Glycine hispida): FG3, UDP-glycosyltransferase 79B30 (A0A0G4DBR5; curator inference); FG3, UDP-glycosyltransferase 79B30 (I1KEV6; curator inference)

Literature: PMID:6462109
